MNXR148645: 1-acyl-glycerone-3-phosphate:long-chain-alcohol O-3-phospho-2-oxopropanyltransferase

Reaction: Long-chain acid anion (MNXM727344) + a 1-O-alkylglycerone 3-phosphate (MNXM741068) = Long-chain alcohol (MNXM731261) + a 1-acylglycerone 3-phosphate (MNXM731566)
Not balanced or not checked.
EC numbers: 2.5.1.26 (alkylglycerone-phosphate synthase)

The same reaction in each source database:
- KEGG R04311 (1-acyl-glycerone-3-phosphate:long-chain-alcohol O-3-phospho-2-oxopropanyltransferase): Acylglycerone phosphate + Long-chain alcohol <=> O-Alkylglycerone phosphate + Long-chain acid anion
